Pathway: L-leucine biosynthesis
Organism: Zymoseptoria tritici (Speckled leaf blotch fungus) (Septoria tritici)

Class: Amino-acid biosynthesis

Sub-pathway: L-leucine from 3-methyl-2-oxobutanoate
Step 3 of 4: 3-isopropylmalate dehydrogenase, gene LEUC, UniProt Q9Y897, EC 1.1.1.85
  (2R,3S)-3-isopropylmalate + NAD(+) = 4-methyl-2-oxopentanoate + CO2 + NADH [RHEA:32271]
  Cofactors: Mg(2+), Mn(2+)
  Location: Cytoplasm
